Relations of Homo sapiens ZFAND4 in Comparative Toxicogenomics Database, through Pathway Commons

ZFAND4 is affected by 17beta-estradiol [PMID 31614463]; Arsenic [PMID 25304211]; aristolochic acid A [PMID 33212167]; benzo[a]pyrene [PMID 27901495]; cyclosporin A [PMID 27989131]; sunitinib [PMID 31533062]; urethane [PMID 28818685]; valproic acid [PMID 24935251, 29154799]; vorinostat [PMID 27188386].